Anthranilate synthase

Organism: Arabidopsis thaliana

Reactions catalysed
Chorismate + L-Glutamine => Pyruvic acid + L-Glutamic acid + Hydrogen Ion + 2-Aminobenzoic acid

Subunits
Anthranilate synthase alpha subunit 1, chloroplastic (ASA1, UniProt P32068), EC 4.1.3.27. Part of a heterotetrameric complex that catalyzes the two-step biosynthesis of anthranilate, an intermediate in the biosynthesis of L-tryptophan. In the first step, the glutamine-binding beta subunit of anthranilate synthase (AS) provides the glutamine amidotransferase activity which generates ammonia as a substrate that, along with chorismate, is used in the second step, catalyzed by the large alpha subunit of AS to produce anthranilate. Plays an important regulatory role in auxin production via the tryptophan-dependent biosynthetic pathway.
Anthranilate synthase alpha subunit 2, chloroplastic (ASA2, UniProt P32069), EC 4.1.3.27. Part of a heterotetrameric complex that catalyzes the two-step biosynthesis of anthranilate, an intermediate in the biosynthesis of L-tryptophan. In the first step, the glutamine-binding beta subunit of anthranilate synthase (AS) provides the glutamine amidotransferase activity which generates ammonia as a substrate that, along with chorismate, is used in the second step, catalyzed by the large alpha subunit of AS to produce anthranilate (By similarity).
Anthranilate synthase beta subunit 2, chloroplastic (ASB2, UniProt Q9FJM5), EC 4.1.3.27. Part of a heterotetrameric complex that catalyzes the two-step biosynthesis of anthranilate, an intermediate in the biosynthesis of L-tryptophan. In the first step, the glutamine-binding beta subunit of anthranilate synthase (AS) provides the glutamine amidotransferase activity which generates ammonia as a substrate that, along with chorismate, is used in the second step, catalyzed by the large alpha subunit of AS to produce anthranilate (By similarity).